Negative feedback regulation pathway of TGF beta superfamily signaling by (binding of smad6/7 and TGF beta receptor I) ( TGF-beta_super_family_signaling_pathway(canonical) )

Organism: Homo sapiens
Source: INOH (Pathway Commons 12) MI0018338

Evidence (PubMed): 11057902

Steps:

1. Binding
Smad6/7 [extrinsic component of cytoplasmic side of plasma membrane] + Type I receptor [integral component of plasma membrane] → smad6/7:TGF type I receptor [plasma membrane]
Where:
  Smad6/7: any of SMAD6, SMAD7
  Type I receptor: any of BMPR1B, ACVR1, TGFBR1, ACVR1B, BMPR1A, ACVRL1
  smad6/7:TGF type I receptor = complex of Smad6/7, Type I receptor
Evidence (PubMed): 11057902

Participating genes (8): ACVR1, ACVR1B, ACVRL1, BMPR1A, BMPR1B, SMAD6, SMAD7, TGFBR1